Caption: . Previously proposed initial steps of the biosynthetic pathway of fosfazinomycin A.
Paper: Biosynthesis of fosfazinomycin is a convergent process †Electronic supplementary information (ESI) available: Supplementary figures, molecular biology procedures, enzyme purifications, and synthetic procedures for the preparation of substrates and standards and their spectroscopic characterization. See DOI: 10.1039/c4sc03095h . Zedu Huang, et al. Chem Sci. 2015 Feb 1;6(2):1282-1287. PMC4303578, F1
Pathway figure: Biosynthesis of fosfazinomycin is a convergent process
